One subsystem of OptFlux repository model iMF721, a genome-scale metabolic model of an organism that the file does not name: 1 reaction and 1 gene.
The model file names no subsystems; reactions are grouped by the subsystem or pathway that their identifiers have in BiGG, VMH, KEGG or MetaCyc, so a group may be only a fragment of its pathway.

1. D-Glucose-6-phosphate:NADP+ 1-oxoreductase, EC 1.1.1.363, 1.1.1.49
   NADP + D-glucose-6-phosphate <=> NADPH + H+ + 6-phospho-D-glucono-1-5-lactone  (cytosol)
   Genes: PSHAa1140

Subsystem: pentose phosphate pathway (oxidative branch) I